Organism: Mesomycoplasma hyopneumoniae (strain 7448) (Mycoplasma hyopneumoniae)

Member: Glucose-6-phosphate isomerase, gene pgi (MHP7448_0531), UniProt Q4A7J2, EC 5.3.1.9
  alpha-D-glucose 6-phosphate = beta-D-fructose 6-phosphate [RHEA:11816]
  Location: Cytoplasm
  Evidence for the pathway: by sequence model
Member: Triosephosphate isomerase, gene tpiA (MHP7448_0102), UniProt Q4A8R0, EC 5.3.1.1
  D-glyceraldehyde 3-phosphate = dihydroxyacetone phosphate [RHEA:18585]
  Location: Cytoplasm
  Function: Involved in the gluconeogenesis. Catalyzes stereospecifically the conversion of dihydroxyacetone phosphate (DHAP) to D-glyceraldehyde-3-phosphate (G3P).
  Evidence for the pathway: by sequence model

Pathway: gluconeogenesis (carbohydrate biosynthesis) in Mesomycoplasma hyopneumoniae (strain 7448) (Mycoplasma hyopneumoniae).
